XP 620
Mus musculus, Comparative Toxicogenomics Database, MeSH C506265

XP 620 results in decreased activity of protein:
- Dgat1 (PMID 16214399)
